Organism: Escherichia coli O1:K1 / APEC

Sub-pathway: (S)-dihydroorotate from bicarbonate
Step 2 of 3: Aspartate carbamoyltransferase catalytic subunit, gene pyrB (Ecok1_42960), UniProt A1AJF0, EC 2.1.3.2
  carbamoyl phosphate + L-aspartate = N-carbamoyl-L-aspartate + phosphate + H(+) [RHEA:20013]
  Function: Catalyzes the condensation of carbamoyl phosphate and aspartate to form carbamoyl aspartate and inorganic phosphate, the committed step in the de novo pyrimidine nucleotide biosynthesis pathway.
  Evidence for the pathway: by sequence model
Step 3 of 3: Dihydroorotase, gene pyrC (Ecok1_09530), UniProt A1A9V7, EC 3.5.2.3
  (S)-dihydroorotate + H2O = N-carbamoyl-L-aspartate + H(+) [RHEA:24296]
  Cofactors: Zn(2+)
  Function: Catalyzes the reversible cyclization of carbamoyl aspartate to dihydroorotate.
  Evidence for the pathway: by sequence model

Sub-pathway: orotate from (S)-dihydroorotate (quinone route)
Step 1 of 1: Dihydroorotate dehydrogenase (quinone), gene pyrD (Ecok1_08610), UniProt A1A9L5, EC 1.3.5.2
  (S)-dihydroorotate + a quinone = orotate + a quinol [RHEA:30187]
  Cofactors: FMN
  Location: Cell membrane; Peripheral membrane protein
  Evidence for the pathway: by sequence model

Pathway: UMP biosynthesis via de novo pathway (pyrimidine metabolism) in Escherichia coli O1:K1 / APEC.
